Organism: Saccharomyces cerevisiae S288C
EC: 2.7.11.1
General function: stress-activated MAPK cascade
Specific function: Kinase involved in a signal transduction pathway that is activated by changes in the osmolarity of the extracellular environment. Activates the PBS2 MAP kinase kinase by phosphorylation.

Pathways:
Stress-activated signalling pathways: high osmolarity (PW002516); Stress-activated signalling pathways: high osmolarity 1469654356 (PW002970)

Gene Ontology:
Function: ATP binding; cytoplasm; receptor signaling protein serine/threonine kinase activity; MAP kinase kinase kinase activity; MAPK cascade involved in osmosensory signaling pathway; stress-activated MAPK cascade

Protein: Serine/threonine-protein kinase SSK22 (SSK22, YCR073C, UniProt P25390); also called MAP kinase kinase kinase SSK22, Suppressor of sensor kinase 22